Reaction catalysed:
- GDP-mannose + (phosphomannan)n = GMP + (phosphomannan)n+1

This is EC 2.7.8.9, phosphomannan mannosephosphotransferase.
Class: Transferases (EC 2.-.-.-) > Transferring phosphorus-containing groups (EC 2.7.-.-) > Transferases for other substituted phosphate groups (EC 2.7.8.-)
